GINS complex
Homo sapiens, CORUM

This complex stimulates DNA polymerase alpha-primase.

Functions: DNA replication origin binding; nucleus; pre-replicative complex assembly involved in nuclear cell cycle DNA replication
Purification: coimmunoprecipitation
Reference: PMID 17170760

Subunits (4):
- GINS2 (GINS complex subunit 2): DNA replication complex GINS protein PSF2
- GINS1 (GINS complex subunit 1): DNA replication complex GINS protein PSF1
- GINS4 (GINS complex subunit 4): DNA replication complex GINS protein SLD5
- GINS3 (GINS complex subunit 3): DNA replication complex GINS protein PSF3
